# NrdR - Deinococcus-Thermus

Organism: Deinococcus-Thermus
Source: RegPrecise 3
Regulator type: Transcription factor
Regulation mode: repressor
Genomes: Deinococcus radiodurans R1 (2 genes); Thermus thermophilus HB27 (4 genes); Deinococcus geothermalis DSM 11300 (5 genes)
Most common sites: GTGCCACCTGTAGTAT, ATACCATCCCTGGTAT, ATCCAACCTGTGGTAG, ACCCAACCGGTAGTAG, ATACAACATTTAGTAT

Regulated gene orthologs, most conserved first:
- achX (Acyl-CoA hydrolase (EC 3.1.2.20)): 3 of 3 genomes (DRB0106, TTP0160, Dgeo_1772)
- nrdJ (Ribonucleotide reductase of class II (coenzyme B12-dependent) (EC 1.17.4.1) @ intein-containing): 2 of 3 genomes (DR2374, TTC1930)
- nrdB (Ribonucleotide reductase of class Ia (aerobic), beta subunit (EC 1.17.4.1)): 1 of 3 genomes (TTP0161)
- nrdA (Ribonucleotide reductase of class Ia (aerobic), alpha subunit (EC 1.17.4.1)): 1 of 3 genomes (TTP0162)
- nrdI (Ribonucleotide reduction protein NrdI): 1 of 3 genomes (Dgeo_1773)
- nrdE (Ribonucleotide reductase of class Ib (aerobic), alpha subunit (EC 1.17.4.1)): 1 of 3 genomes (Dgeo_1774)
- nrdF (Ribonucleotide reductase of class Ib (aerobic), beta subunit (EC 1.17.4.1)): 1 of 3 genomes (Dgeo_1775)
- trx (thioredoxin-related protein): 1 of 3 genomes (Dgeo_1776)

Biological process: Deoxyribonucleotide biosynthesis
Effector: Deoxyribonucleotides
Regulator family: NrdR
